# 8-(3,3-Dimethylallyl)spatheliachromene
KEGG compound C09002

[Properties]
  Formula: C20H22O4
  Exact mass: 326.1518
  Mol weight: 326.39

[Classification]
  Lipids > PK  Polyketides > PK13 Aromatic polyketides > PK1311 Benzopyranoids
  Phytochemical compounds > Polyketides > Pyrones > Chromones

[Cross-references]
  CAS: 33845-34-0
  PubChem: 11194
  KNApSAcK: C00002423
  NIKKAJI: J2.767.770C
